# BGN
Type: protein
Organism: Homo sapiens
Identifier: P21810
Protein name: Biglycan

Curated causal relations that act on it:
NfKb-p65/p50 (complex: NFKB1, RELA) increases the expression of BGN by transcriptional regulation (indirect).
  Evidence (PMID 15536164; Homo sapiens): Biglycan, NGAL, and MMP-9 are transcriptionally up-regulated by NF-kappaB, a transcription factor that is activated in FAP nerves and SG.